Reaction catalysed:
- a D-threo-aldose + NAD(+) = a D-threo-aldono-1,5-lactone + NADH + H(+)
Rhea reactions: a D-threo-aldose + NAD(+) = a D-threo-aldono-1,5-lactone + NADH + H(+) (RHEA:19645); L-fucose + NAD(+) = L-fucono-1,5-lactone + NADH + H(+) (RHEA:81515); D-arabinose + NAD(+) = D-arabinono-1,5-lactone + NADH + H(+) (RHEA:81519); L-galactose + NAD(+) = L-galactono-1,5-lactone + NADH + H(+) (RHEA:81523)
Pathways recorded on its proteins:
- Carbohydrate degradation; L-fucose degradation (4)

Swiss-Prot proteins (6 in 6 organisms):
- Bos taurus (Bovine): HSD17B14 (Q9MYP6)
- Homo sapiens (Human): HSD17B14 (Q9BPX1)
- Mus musculus (Mouse): Hsd17b14 (E9Q3D4)
- Oryctolagus cuniculus (Rabbit): HSD17B14 (A0AAT9JA24)
- Pseudomonas sp: fdh (Q52472)
- Rattus norvegicus (Rat): Hsd17b14 (A0A8I6GJ95)

This is EC 1.1.1.122, D-threo-aldose 1-dehydrogenase.
Other names: (2S,3R)-aldose dehydrogenase; L-fucose dehydrogenase
Class: Oxidoreductases (EC 1.-.-.-) > Acting on the CH-OH group of donors (EC 1.1.-.-) > With NAD(+) or NADP(+) as acceptor (EC 1.1.1.-)
Comments:
- Acts on L-fucose, D-arabinose and L-xylose.
- The animal enzyme was also shown to act on L-arabinose, and the enzyme from Pseudomonas caryophylli on L-glucose.
